Reaction catalysed:
- a (2R,3S)-2-alkyl-3-hydroxyalkanoate + ATP = a cis-3-alkyl-4-alkyloxetan-2-one + AMP + diphosphate
Rhea reactions: a (2R,3S)-2-alkyl-3-hydroxyalkanoate + ATP = a cis-3-alkyl-4-alkyloxetan-2-one + AMP + diphosphate (RHEA:23060)

Swiss-Prot proteins (3 in 3 organisms):
- Shewanella oneidensis (strain ATCC 700550 / JCM 31522 / CIP 106686 / LMG 19005 / NCIMB 14063 / MR-1): oleC (Q8EG64)
- Stenotrophomonas maltophilia (strain K279a): oleC (B2FI28)
- Xanthomonas campestris pv. campestris (strain ATCC 33913 / DSM 3586 / NCPPB 528 / LMG 568 / P 25): oleC (Q8PDW6)

This is EC 6.1.3.1, olefin beta-lactone synthetase.
Class: Ligases (EC 6.-.-.-) > Forming carbon-oxygen bonds (EC 6.1.-.-) > Cyclo-ligases (EC 6.1.3.-)
Comments:
- The enzyme, found in certain bacterial species, participates in a pathway for the production of olefins.
- It forms a beta-lactone.
- The alkyl group at C(2) of the substrate ends up as the 3-alkyl group of the product.
